A compound

Properties:
* Formula: C11H18O2
* Exact mass: 182.1307
* Mol weight: 182.26

Classification:
* Lipids > FA  Fatty acyls > FA07 Fatty esters > FA0710 Short fatty esters

This compound is Geranyl formate.
KEGG compound C12294

Cross-references:
* CAS: 105-86-2
* PubChem: 14438
* ChEBI: 31648
* LIPIDMAPS: LMFA07010611
* NIKKAJI: J2.855J
